Linoleic acid metabolism in Chlamydomonas reinhardtii
Subsystem of iRC1080, a genome-scale metabolic model of Chlamydomonas reinhardtii. It holds 4 reactions and 2 genes.

- Linoleic acid (all cis C18:2) n-6 + O2 -> (9Z,11E)-(13S)-13-Hydroperoxyoctadeca-9,11-dienoic acid in the cytosol. Linoleate 13-lipoxygenase (EC 1.13.11.12, 1.13.11.33), encoded by CRv4_Au5_s12_g3316_t1.
- (9Z,11E)-(13S)-13-Hydroperoxyoctadeca-9,11-dienoic acid + 2 H+ -> (9Z,11E)-(13S)-13-Hydroxyoctadeca-9,11-dienoic acid + H2O in the cytosol. 13-HPODE dehydratase, no gene assigned.
- (9Z,11E)-(13S)-13-Hydroxyoctadeca-9,11-dienoic acid + Nicotinamide adenine dinucleotide -> (9Z,11E)-13-Oxooctadeca-9,11-dienoic acid + H+ + Nicotinamide adenine dinucleotide - reduced in the cytosol. 13-HODE:NAD oxidoreductase (EC 1.1.1.-), no gene assigned.
- H+ + Linoleic acid (all cis C18:2) n-6 + Nicotinamide adenine dinucleotide - reduced + O2 -> 2 H2O + Gamma-linolenic acid + Nicotinamide adenine dinucleotide in the cytosol. Linoleoyl-CoA delta6-desaturase, encoded by CRv4_Au5_s1_g1719_t1.